Luteolin Effects on Estrogen Signaling Pathway (ESP) Genes
Luteolin Regulation of Estrogen Signaling and Cell Cycle Pathway Genes in MCF-7 Human Breast Cancer Cells. Barry M. Markaverich, et al. Int J Biomed Sci. 2011 Jun;7(2):101-111. PMC3127207, F2

Luteolin Effects on Estrogen Signaling Pathway (ESP) Genes. Ingenuity Analysis of microarray data from MCF-7 cells treated with estradiol (controls) or estradiol + luteolin for 5 hours. Genes in this pathway were significantly (p<0.01) upregulated by luteolin (light blue symbols) or estradiol (shaded symbols) or significantly (p<0.01) downregulated by luteolin (gray symbols) or estradiol (dotted symbols). These data are numerically summarized in Table .

Possible Homo sapiens genes, matched automatically to the figure's text: SRC, PELP1, CRAT, GRB2, 100187907, PGR, DDX5, IGFBP1, SMARCA4, TBP, PCK2, NRP1, GRIP1, NCOR2, NCOR1, CARM1, HDAC3
